Curated chemical-gene interactions, Comparative Toxicogenomics Database
Organism: Mus musculus

The compound results in decreased activity of protein:
- Ptgs1 (PMID 27050768)

Interactions in context:
- [the compound results in decreased activity of PTGS1 protein] which results in decreased expression of COL10A1 mRNA (PMID 27050768)
- [the compound results in decreased activity of PTGS1 protein] which results in decreased expression of COL10A1 protein (PMID 27050768)
- [the compound results in decreased activity of PTGS1 protein] which results in decreased expression of COL2A1 mRNA (PMID 27050768)
- [the compound results in decreased activity of PTGS1 protein] which results in decreased expression of COL2A1 protein (PMID 27050768)
- [the compound results in decreased activity of PTGS1 protein] which results in decreased abundance of Dinoprostone (PMID 27050768)
- [the compound results in decreased activity of PTGS1 protein] which results in decreased expression of SOX9 mRNA (PMID 27050768)
- [the compound results in decreased activity of PTGS1 protein] which results in decreased expression of SOX9 protein (PMID 27050768)

Effects on cell and tissue processes:
- the compound inhibits the reaction [phenylbenzoquinone results in increased behavioral response to chemical pain] (PMID 9777656)
- the compound results in decreased behavioral response to chemical pain (PMID 2109726)

Compound: mofezolac (MeSH C054999)
